A drug

## Properties
  Source: Rubus chingii, Rubus crataegifolius, Rubus

## Efficacy
  Analeptic, Antidiuretic, Astringent

The drug described above: Raspberry
KEGG drug D09179

## Classification
  Risk category of Japanese OTC drugs > Second-class OTC drugs > Crude drugs > Raspberry
  Risk category of Japanese OTC drugs > Third-class OTC drugs > Crude drugs > Raspberry
  Crude drugs > Dicot plants: rosids > Rosaceae (rose family)

## Comment
  Rosaceae (rose family) Rubus aggregate fruit

## Cross-references
  PubChem: 96025859
